# MGAT5
Organism: Homo sapiens

Complexes listed under this subunit:
MAGT5-SLC35A3 complex: MGAT5, SLC35A3 [CORUM; PMID 25944901]
MGAT5 x2 [PDB; PDB:9f5h, PDB:8ce3, PDB:6yjq, PDB:6yju, PDB:5zic, PDB:6yjv, PDB:6yjt, PDB:6yjs]